VPA Alleviates Neurological Deficits and Restores Gene Expression in a Mouse Model of Rett Syndrome
VPA Alleviates Neurological Deficits and Restores Gene Expression in a Mouse Model of Rett Syndrome. Weixiang Guo, et al. PLoS One. 2014;9(6):e100215. PMC4072629, F3

The 310 gene restrored by VPA in MeCP2 KO brains are mostly categorized into two networks: Neurological Disease network (A) and Nervous System Development and Function network (B). The colors indicate the direction of gene changes. Red, KO is higher than WT. Green, KO is lower than WT. The shapes of the boxes represent the functional categories of the genes. Inverted triangle: Kinase; Horizontally oval: Transcription Regulator, Vertical diamond: Enzyme, Square: Cytokine; Circle: Other; Bordered circle: Complex/Group, Vertically rectangle: G-protein Coupled Receptor; Horizontally diamond: Peptidase, Triangle: Phospatase.

Automatic matches of the figure's words to Homo sapiens gene names (unchecked): WDR6, SPATA24, PARVG, MAP2K7, TAOK1, CAMK2D, SYNM, CDC7, MAGI1, NRIP1, CNTN1, NMB, NFIL3, COL4A2, REG3A, SKP2, RGS19, MAT2A, VAV3, ASAH2, HPGD, SLCO1A2, PLCB4, NTSR1, EDNRB, NDRG1, DNM3, HRH3, FOSL2, KCNA2, KCNC1, CYP51A1, VAMP1, KCNA1, STX1B
Automatic matches of the figure's words to Mus musculus gene names (unchecked): Wdr6, Spata24, Parvg, Map2k7, Taok1, Camk2d, Synm, Cdc7, Magi1, Nrip1, Cntn1, Nmb, Nfil3, Col4a2, Reg3a, Skp2, Rgs19, Mat2a, Vav3, Asah2, Hpgd, Plcb4, Ntsr1, Ednrb, Ndrg1, Dnm3, Hrh3, Fosl2, Kcna2, Kcnc1, Vamp1, Kcna1, Stx1b
